Pathway figure: Receptor for advanced glycation end products (RAGE) signalling pathways and downstream cellular effects
Paper: Protein glycoxidation in neuropsychiatric disorders—from basic research to clinical practice. Wiktor Orlof, et al. Redox Biol. 2026 Jul;94(NA). PMC13181251, F2
Possible Homo sapiens genes, matched automatically to the figure's text: HMGB1, TGFA, TIRAP, MYD88, EGR1, ELK1, ATF2, STAT1, MEF2C, MAX, STAT3, ICAM1, VCAM1, VIT, CAT, LOX

Caption: Overview of receptor for advanced glycation end products (RAGE) signalling pathways and downstream cellular effects. The receptor for advanced glycation end products (RAGE) responds to a broad and structurally diverse set of ligands. These include advanced glycation end products (AGEs), advanced oxidation protein products (AOPPs), members of the S100 protein family, high mobility group box protein 1 (HMGB1), amyloid-β peptide (Aβ), as well as nucleic acids such as deoxyribonucleic acid (DNA) and ribonucleic acid (RNA). In addition, RAGE can interact with complement components (C3a and C3q) and extracellular matrix (ECM) proteins, including collagen and fibrinogen. Upon ligand engagement, RAGE undergoes conformational changes that facilitate the recruitment of intracellular adaptor proteins. Key adaptors involved in this process include Toll/interleukin-1 receptor domain-containing adaptor protein (TIRAP), myeloid differentiation primary response 88 (MyD88), and diaphanous-related formin-1 (DIAPH1). The formation of these adaptor complexes represents an early step in RAGE-dependent signal transduction. Subsequently, several intracellular signalling pathways are activated. These include the Ras–Raf-1/B-Raf–mitogen-activated protein kinase kinase 1/2 (MEK1/2)–extracellular signal-regulated kinase 1/2 (ERK1/2) cascade, the mixed-lineage kinase 3 (MLK3)–mitogen-activated protein kinase kinase 3/6 (MKK3/6)–p38 mitogen-activated protein kinase (p38 MAPK) pathway, and the mitogen-activated protein kinase kinase kinase 1/4 (MEKK1/4)–mitogen-activated protein kinase kinase 4/7 (MKK4/7)–c-Jun N-terminal kinase/stress-activated protein kinase (JNK/SAPK) axis. RAGE activation also engages the phosphoinositide-3-kinase (PI3K)–protein kinase B (AKT)–glycogen synthase kinase-3β (GSK-3β) pathway. Signals generated by these cascades converge at the level of transcriptional regulation. Prominent downstream effectors include activator protein-1 (AP-1), nuclear factor kappa-light-chain-enhancer of activated B cells (NF-κB), signal transducer and activator of transcription (STAT), and c-Jun. Through these transcription factors, RAGE signalling influences cell proliferation, inflammatory gene expression, and stress-adaptive responses, including the induction of autophagy. When RAGE stimulation is sustained or excessive, additional pathogenic mechanisms become engaged. Increased activity of nicotinamide adenine dinucleotide phosphate oxidase (NADPH oxidase), together with mitochondrial dysfunction, results in elevated production of reactive oxygen species (ROS). At the same time, endogenous antioxidant systems, such as superoxide dismutase (SOD), catalase (CAT), glutathione peroxidase (GPx), and vitamin E (Vit. E), become progressively compromised. These redox imbalances drive downstream oxidative and inflammatory events. Lipid peroxidation and protein carbonylation are enhanced, while the expression of pro-inflammatory cytokines—including tumour necrosis factor-α (TNF-α), interleukin-1β (IL-1β), interleukin-6 (IL-6), and interleukin-8 (IL-8)—is upregulated. In parallel, adhesion molecules such as intercellular adhesion molecule-1 (ICAM-1) and vascular cell adhesion molecule-1 (VCAM-1), as well as vascular endothelial growth factor (VEGF), are induced. Together, these processes establish a self-perpetuating feedback loop that maintains chronic inflammation. Over time, this pathological signalling environment contributes to chromatin modifications, cellular senescence, activation of apoptotic pathways, and the progression of neurodegenerative changes
